# MLYCD (malonyl-CoA decarboxylase)

Organism: Homo sapiens
Source: PhosphoSitePlus regulatory sites

Modified sites with a known effect (2):
- S204 phosphorylation: LERVTWHsPCEVLQK | domain MCD | function: protein conformation; enzymatic activity, induced | PMID 26004805
- Y405 phosphorylation: LMRLCAWyLYGEKHR | domain MCD | function: protein conformation; enzymatic activity, induced | PMID 26004805

Protein type: Carbohydrate Metabolism - propanoate; EC 4.1.1.9; Lyase; Other Amino Acids Metabolism - beta-alanine
UniProt: O95822
